Reaction: H2O + trans-4-Carboxymethylenebut-2-en-4-olide <-> HCl + 2-Maleylacetate (SABIO-RK)

Pseudomonas reinekei: carboxymethylenebutenolidase (EC 3.1.1.45). Source: New bacterial pathway for 4- and 5-chlorosalicylate degradation via 4-chlorocatechol and maleylacetate in Pseudomonas sp. strain MT1 (PMID 14617643).
  - H2O + trans-4-Carboxymethylenebut-2-en-4-olide => HCl + 2-Maleylacetate; rate law Michaelis-Menten; pH 7.5, 25 °C; concentration(trans-4-Carboxymethylenebut-2-en-4-olide) 0 to 0.00052 M, kcat 2650 ± 141.7 s^-1, Km(trans-4-Carboxymethylenebut-2-en-4-olide) 0.00048 ± 2e-05 M, kcat/Km(trans-4-Carboxymethylenebut-2-en-4-olide) 5.5e+06 M^-1 s^-1